MNXR196963: reaction in the MetaNetX namespace

Reaction: 6-hydroxy-norbikaverin (MNXM1368583) + NADP(+) (MNXM5) + H2O (WATER) = 7,10-diketo-pre-bikaverin (MNXM164383) + H(+) (MNXM1) + O2 (MNXM735438) + NADPH (MNXM738702)
Mass and charge balanced.
EC numbers: 1.14.13

The same reaction in each source database:
- MetaCyc RXN-16885: 7,10-diketo-pre-bikaverin + NADPH + H+ + dioxygen => 6-hydroxy-norbikaverin + NADP+ + H2O
